MNXR196043: hydroxycinnamoyl-CoA:anthocyanidin 3,5-diglucoside 5-O-glucoside-6'''-O-hydroxycinnamoyltransferase

Reaction: (E)-4-coumaroyl-CoA (MNXM1363816) + delphinidin 3,5-bis-O-beta-D-glucoside (MNXM1371155) + H(+) (MNXM1) = Delphinidin 3-O-beta-D-glucoside 5-O-(6-coumaroyl-beta-D-glucoside) (MNXM1364656) + CoA (MNXM727276)
Mass and charge balanced.
EC numbers: 2.3.1.153 (anthocyanin 5-(6'''-hydroxycinnamoyltransferase))

The same reaction in each source database:
- KEGG R07883 (hydroxycinnamoyl-CoA:anthocyanidin 3,5-diglucoside 5-O-glucoside-6'''-O-hydroxycinnamoyltransferase): Delphinidin 3,5-diglucoside + p-Coumaroyl-CoA <=> Delphinidin 3-O-beta-D-glucoside 5-O-(6-coumaroyl-beta-D-glucoside) + CoA
